IMP biosynthesis via de novo pathway in Xanthomonas oryzae pv. oryzae (strain PXO99A)

Class: Purine metabolism

Sub-pathway: 5-amino-1-(5-phospho-D-ribosyl)imidazole-4-carboxamide from 5-amino-1-(5-phospho-D-ribosyl)imidazole-4-carboxylate
Step 1 of 2: Phosphoribosylaminoimidazole-succinocarboxamide synthase, gene purC (PXO_04200), UniProt B2SM33, EC 6.3.2.6
  5-amino-1-(5-phospho-D-ribosyl)imidazole-4-carboxylate + L-aspartate + ATP = (2S)-2-[5-amino-1-(5-phospho-beta-D-ribosyl)imidazole-4-carboxamido]succinate + ADP + phosphate + 2 H(+) [RHEA:22628]
  Evidence for the pathway: by sequence model

Sub-pathway: 5-formamido-1-(5-phospho-D-ribosyl)imidazole-4-carboxamide from 5-amino-1-(5-phospho-D-ribosyl)imidazole-4-carboxamide (10-formyl THF route)
Step 1 of 1: Bifunctional purine biosynthesis protein PurH, gene purH (PXO_02965), UniProt B2SRB2, EC 2.1.2.3, 3.5.4.10
  (6R)-10-formyltetrahydrofolate + 5-amino-1-(5-phospho-beta-D-ribosyl)imidazole-4-carboxamide = 5-formamido-1-(5-phospho-D-ribosyl)imidazole-4-carboxamide + (6S)-5,6,7,8-tetrahydrofolate [RHEA:22192]
  IMP + H2O = 5-formamido-1-(5-phospho-D-ribosyl)imidazole-4-carboxamide [RHEA:18445]
  Evidence for the pathway: by sequence model

Sub-pathway: IMP from 5-formamido-1-(5-phospho-D-ribosyl)imidazole-4-carboxamide
Step 1 of 1: Bifunctional purine biosynthesis protein PurH, gene purH (PXO_02965), UniProt B2SRB2, EC 2.1.2.3, 3.5.4.10
  (6R)-10-formyltetrahydrofolate + 5-amino-1-(5-phospho-beta-D-ribosyl)imidazole-4-carboxamide = 5-formamido-1-(5-phospho-D-ribosyl)imidazole-4-carboxamide + (6S)-5,6,7,8-tetrahydrofolate [RHEA:22192]
  IMP + H2O = 5-formamido-1-(5-phospho-D-ribosyl)imidazole-4-carboxamide [RHEA:18445]
  Evidence for the pathway: by sequence model

Sub-pathway: N(2)-formyl-N(1)-(5-phospho-D-ribosyl)glycinamide from N(1)-(5-phospho-D-ribosyl)glycinamide (formate route)
Step 1 of 1: Formate-dependent phosphoribosylglycinamide formyltransferase, gene purT (PXO_04451), UniProt B2SRI5, EC 6.3.1.21
  N(1)-(5-phospho-beta-D-ribosyl)glycinamide + formate + ATP => N(2)-formyl-N(1)-(5-phospho-beta-D-ribosyl)glycinamide + ADP + phosphate + H(+) [RHEA:24829]
  Evidence for the pathway: by sequence model

Sub-pathway: 5-amino-1-(5-phospho-D-ribosyl)imidazole from N(2)-formyl-N(1)-(5-phospho-D-ribosyl)glycinamide
Step 2 of 2: Phosphoribosylformylglycinamidine cyclo-ligase, gene purM (PXO_02241), UniProt B2SJY0, EC 6.3.3.1
  2-formamido-N(1)-(5-O-phospho-beta-D-ribosyl)acetamidine + ATP = 5-amino-1-(5-phospho-beta-D-ribosyl)imidazole + ADP + phosphate + H(+) [RHEA:23032]
  Location: Cytoplasm
  Evidence for the pathway: by sequence model
